# DLX1 (distal-less homeobox 1)

Organism: Homo sapiens
Source: CollecTRI
Content: signed transcription factor to target gene interactions collected from curated and text-mined resources

Activated targets (2):
- GAD1 (glutamate decarboxylase 1): Pavlidis2021; PMID 28821666
- GAD2 (glutamate decarboxylase 2): Pavlidis2021; PMID 28821666

Repressed targets (3):
- DLX5 (distal-less homeobox 5): GEREDB; PMID 14769946
- DLX6 (distal-less homeobox 6): GEREDB; PMID 14769946
- NRP2 (neuropilin 2): ExTRI, NTNU curated; PMID 17259176

Targets with no sign in the literature, counted as activated by default (5):
- ROBO2 (roundabout guidance receptor 2): GEREDB; PMID 17376983
- NTRK2 (neurotrophic receptor tyrosine kinase 2): ExTRI; PMID 18086710
- SLIT1 (slit guidance ligand 1): GEREDB; PMID 17376983
- PROK2 (prokineticin 2): GEREDB; PMID 17376983
- ERBB4 (erb-b2 receptor tyrosine kinase 4): GEREDB; PMID 17376983
